Reaction: S-acetyl-4'-phosphopantetheine + Deacetyl-[citrate-oxaloacetate-lyase((pro-3S)-CH2COO-->acetate)] = (R)-4'-phosphopantetheine + [Citrate-oxaloacetate-lyase((pro-3S)-CH2COO-->acetate)]
Not balanced or not checked.

The same reaction in each source database:
- ModelSEED: S-Acetylphosphopantetheine + Deacetyl-[citrate-oxaloacetate-lyase((pro-3S)-CH2COO-->acetate)] = Phosphopantetheine + [Citrate-oxaloacetate-lyase((pro-3S)-CH2COO-->acetate)]

Names: S-Acetylphosphopantetheine:deacetyl-[citrate-oxaloacetate-lyase((pro-3S)-CH2COO-->acetate)] S-acetyltransferase; R04588; S-Acetylphosphopantetheine:deacetyl-[citrate-oxaloacetate-; lyase((pro-3S)-CH2COO-->acetate)] S-acetyltransferase; deacetyl-[citrate-(pro-3S)-lyase] S-acetyltransferase
EC numbers: 2.3.1.49 (deacetyl-[citrate-(pro-3S)-lyase] S-acetyltransferase)
Source identifiers: ModelSEED rxn06738
MetaNetX MNXR148825
